MNXR196908: reaction in the MetaNetX namespace

Reaction: preandiloid A (MNXM1368237) + Acceptor (MNXM8975) = preandiloid B (MNXM1368239) + a reduced two electron carrier (MNXM36)
Not balanced or not checked.
Compounds:
- preandiloid A (MNXM1368237; seedM:cpd32749), C25H34O5, charge 0, SMILES CC1=C2O[C@@]3(C)CC[C@H]4C(C)(C)[C@@H](O)CC[C@]4(C)[C@@H]3C[C@]2(C)C2=COC(=O)C2=C1O
- Acceptor (MNXM8975; keggC:C00028)
- preandiloid B (MNXM1368239; seedM:cpd32388), C25H32O5, charge 0, SMILES CC1=C2O[C@@]3(C)CC[C@H]4C(C)(C)C(=O)CC[C@]4(C)[C@@H]3C[C@]2(C)C2=COC(=O)C2=C1O
- a reduced two electron carrier (MNXM36; metacycM:Donor-H2), H4*, charge 0, SMILES [H][*]([H])([H])[H]

The same reaction in each source database:
- ModelSEED rxn42750: Acceptor + preandiloid A = Donor-H2 + preandiloid B
